Pathway: L-lysine biosynthesis via DAP pathway
Organism: Burkholderia lata (strain ATCC 17760 / DSM 23089 / LMG 22485 / NCIMB 9086 / R18194 / 383)

Class: Amino-acid biosynthesis

Sub-pathway: (S)-tetrahydrodipicolinate from L-aspartate
Step 4 of 4: 4-hydroxy-tetrahydrodipicolinate reductase, gene dapB (Bcep18194_A3737), UniProt Q39JM8, EC 1.17.1.8
  (S)-2,3,4,5-tetrahydrodipicolinate + NAD(+) + H2O = (2S,4S)-4-hydroxy-2,3,4,5-tetrahydrodipicolinate + NADH + H(+) [RHEA:35323]
  (S)-2,3,4,5-tetrahydrodipicolinate + NADP(+) + H2O = (2S,4S)-4-hydroxy-2,3,4,5-tetrahydrodipicolinate + NADPH + H(+) [RHEA:35331]
  Location: Cytoplasm
  Evidence for the pathway: by sequence model

Sub-pathway: LL-2,6-diaminopimelate from (S)-tetrahydrodipicolinate (succinylase route)
Step 1 of 3: 2,3,4,5-tetrahydropyridine-2,6-dicarboxylate N-succinyltransferase, gene dapD (Bcep18194_A5339), UniProt Q39F33, EC 2.3.1.117
  (S)-2,3,4,5-tetrahydrodipicolinate + succinyl-CoA + H2O = (S)-2-succinylamino-6-oxoheptanedioate + CoA [RHEA:17325]
  Location: Cytoplasm
  Evidence for the pathway: by sequence model
Step 3 of 3: Succinyl-diaminopimelate desuccinylase, gene dapE (Bcep18194_A5341), UniProt Q39F31, EC 3.5.1.18
  N-succinyl-(2S,6S)-2,6-diaminopimelate + H2O = (2S,6S)-2,6-diaminopimelate + succinate [RHEA:22608]
  Cofactors: Zn(2+), Co(2+)
  Function: Catalyzes the hydrolysis of N-succinyl-L,L-diaminopimelic acid (SDAP), forming succinate and LL-2,6-diaminopimelate (DAP), an intermediate involved in the bacterial biosynthesis of lysine and meso-diaminopimelic acid, an essential component of bacterial cell walls.
  Evidence for the pathway: by sequence model
